Reaction: H2O + L-Palmitoylcarnitine <-> L-Carnitine + Palmitate (SABIO-RK)
MetaNetX Reaction: MNXR129498

Rattus norvegicus: acylcarnitine hydrolase (EC 3.1.1.28). Source: Specificity of two different purified acylcarnitine hydrolases from rat liver, their identity with other carboxylesterases, and their possible function (PMID 4026306).
  L-Palmitoylcarnitine + H2O => L-Carnitine + Palmitate; tissue liver; rate law Michaelis-Menten; pH 8, 37 °C; Vmax 1.333e-06 mol s^-1 g^-1, Km(L-Palmitoylcarnitine) 2.3e-05 M, concentration(L-Palmitoylcarnitine) 1e-05 to 6e-05 M
  H2O + L-Palmitoylcarnitine => Palmitate + L-Carnitine; tissue liver; rate law Michaelis-Menten; pH 7.4, 37 °C; Km(L-Palmitoylcarnitine) 1.6e-05 M, concentration(L-Palmitoylcarnitine) 1e-05 to 0.002 M, Vmax 2.5e-06 mol s^-1 g^-1